olig2 (ZFIN:ZDB-GENE-030131-4013)
GO-CAM causal activity model. Organism: Danio rerio.

Annotated activities:
- olig2 acts causally upstream of or within spinal cord motor neuron cell fate specification [PMID 12167410]
- olig2 acts causally upstream of or within glial cell fate determination [PMID 12167410]
- olig2 acts causally upstream of or within neuroblast fate determination [PMID 12167410]
- olig2 acts causally upstream of or within neuron migration [PMID 22275004]
- olig2 acts causally upstream of or within spinal cord motor neuron differentiation [PMID 17389390]
- olig2 acts causally upstream of or within ventral spinal cord interneuron differentiation [PMID 20610488]
- olig2 acts causally upstream of or within facial nucleus development [PMID 22275004]
- olig2 acts causally upstream of or within positive regulation of neurogenesis [PMID 12167410]
- olig2 acts causally upstream of or within oligodendrocyte development [PMID 19253391]
- olig2 acts causally upstream of or within neuron development [PMID 21828101]
- olig2 acts causally upstream of or within dopaminergic neuron differentiation [PMID 19253397]
- olig2 acts causally upstream of or within abducens nucleus development [PMID 19244509]
- olig2 acts causally upstream of or within oligodendrocyte differentiation [PMID 19244509]